phenalen-1-one
Homo sapiens, Comparative Toxicogenomics Database, MeSH C038036

Phenalen-1-one results in increased activity of protein:
- TRPA1 (PMID 23541125)

Interactions in context:
- Glutathione inhibits the reaction [phenalen-1-one results in increased activity of TRPA1 protein] (PMID 30945539)
